NikR regulon
Geobacter uraniumreducens Rf4, RegPrecise 3

Biological process: Nickel homeostasis
Effector: Nickel ion, (Ni2+)
Regulator family: NikR
Regulator locus tag: Gura_0772
Regulog: NikR - Desulfuromonadales
Regulator type: Transcription factor
Regulation mode: repressor
Size: 4 genes in 2 operons
Method: comparative genomics reconstruction; positions are relative to the first gene's start codon

Regulated operons:
- nikMN-nikQ-nikO. Site: GTGTTAC-(13)-GTGCTAC at -67 (score 6.5). Genes: nikMN (Gura_2762): Substrate-specific component NikM of nickel ECF transporter / Additional substrate-specific component NikN of nickel ECF transporter; nikQ (Gura_2761): Transmembrane component NikQ of energizing module of nickel ECF transporter; nikO (Gura_2760): ATPase component NikO of energizing module of nickel ECF transporter.
- nikMN. Site: GTGCTAC-(13)-GTGTTAC at -48 (score 6.6). Genes: nikMN (Gura_0780): Substrate-specific component NikM of nickel ECF transporter / Additional substrate-specific component NikN of nickel ECF transporter.
